Text mining of the figure suggests these Homo sapiens genes: CPD, CS, BIN2

Caption: Schematic diagrams of (A) the BR biosynthesis pathway, (B) BR signal transduction pathway, and (C) auxin signaling transduction pathway. Genes marked in red indicate those differentially expressed between the two lines.
Paper: Integrative RNA- and miRNA-Profile Analysis Reveals a Likely Role of BR and Auxin Signaling in Branch Angle Regulation of B. napus. Hongtao Cheng, et al. Int J Mol Sci. 2017 May;18(5):887. PMC5454811, F4
Pathway figure: Schematic diagrams of (A) the BR biosynthesis pathway, (B) BR signal transduction pathway, and (C) auxin signaling transduction pathway
